MNXR192990: reaction in the MetaNetX namespace

Reaction: UDP (MNXM1102128) + MFT-2 (MNXM1132280) + H(+) (MNXM1) = (beta-D-glucosyl)-O-mycofactocinone (MNXM1119522) + UDP-alpha-D-glucose (MNXM1364019)
Mass and charge balanced.
EC numbers: 2.4.1.M64

The same reaction in each source database:
- MetaCyc RXN-21252: UDP-alpha-D-glucose + MFT-1 => MFT-2 + UDP + H+
